# hsa-miR-200c-3p

Organism: Rattus norvegicus
Source: miRTarBase
Content: experimentally tested microRNA to target interactions; genes are those of the organism named

Repressed targets with strong evidence (2):
- Zeb1 (zinc finger E-box binding homeobox 1): immunohistochemistry, Microarray, qRT-PCR, Western blot; PMID 33045679, 19167416
- Zeb2 (zinc finger E-box binding homeobox 2): immunohistochemistry, Microarray, qRT-PCR, Western blot; PMID 19167416
